S1a-S2a:*-C5a:R-R
KEGG reaction class RC00039 (atom-type changes at the reaction centre, the different atoms and the matched atoms)

## Substrate-product pairs
Acyl-[acyl-carrier protein] / Acyl-carrier protein
Acyl-carrier protein / Oleoyl-[acyl-carrier protein]
Acyl-carrier protein / Malonyl-[acyl-carrier protein]
Acyl-carrier protein / (3R)-3-Hydroxyacyl-[acyl-carrier protein]
Acyl-carrier protein / Acetyl-[acyl-carrier protein]
Acyl-carrier protein / Octadecanoyl-[acyl-carrier protein]
Acyl-carrier protein / (3R)-3-Hydroxytetradecanoyl-[acyl-carrier protein]
Acyl-carrier protein / Dodecanoyl-[acyl-carrier protein]
Acyl-carrier protein / Butyryl-[acp]
Acyl-carrier protein / Hexanoyl-[acp]
Acyl-carrier protein / Octanoyl-[acp]
Acyl-carrier protein / Decanoyl-[acp]
Acyl-carrier protein / Tetradecanoyl-[acp]
Acyl-carrier protein / Hexadecanoyl-[acp]
Acyl-carrier protein / 3,5,7,9,11,13,15-Heptaoxo-hexadecanoyl-[acp]
Acyl-carrier protein / 3,5,7,9,11,13,15-Heptaoxo-octadecanoyl-[acp]
Acyl-carrier protein / 3,5,7,9,11,13,15,17,19-Nonaoxo-eicosanoyl-[acp]
Acyl-carrier protein / 3,5,7,9,11,13,15,17,19-Nonaoxo-henicosanoyl-[acp]
Acyl-carrier protein / 3,5,7,9,11,13,15,17,19-Nonaoxo-docosanoyl-[acp]
Acyl-carrier protein / 18-Carbamoyl-3,5,7,9,11,13,15,17-octaoxooctadecanoyl-[acp]
Acyl-carrier protein / Lipoyl-[acp]
Acyl-carrier protein / Hexadecenoyl-[acyl-carrier protein]
Acyl-carrier protein / gamma-L-Glutamyl-[acp]
Acyl-carrier protein / 4-(gamma-L-Glutamylamino)-(2S)-2-hydroxybutanoyl-[acp]
Acyl-carrier protein / 9,14-Decaketide intermediate 1
Acyl-carrier protein / Malonyl-[acp] methyl ester
Acyl-carrier protein / Pimeloyl-[acyl-carrier protein]
Acyl-carrier protein / Glutaryl-[acp] methyl ester
Acyl-carrier protein / Long-chain acyl-[acyl-carrier protein]
Acyl-carrier protein / Dihydromonacolin L-[acyl-carrier protein]

## Reactions
Octanoyl-[acp] + H2O <=> Acyl-carrier protein + Octanoic acid (R08157)
10 Malonyl-CoA + Acyl-carrier protein <=> 3,5,7,9,11,13,15,17,19-Nonaoxo-eicosanoyl-[acp] + 10 CO2 + 10 CoA (R06643)
Propanoyl-CoA + 9 Malonyl-CoA + Acyl-carrier protein <=> 3,5,7,9,11,13,15,17,19-Nonaoxo-henicosanoyl-[acp] + 9 CO2 + 9 CoA (R06644)
Octanoyl-[acp] + [Lipoyl-carrier protein]-L-lysine <=> [Protein]-N6-(octanoyl)-L-lysine + Acyl-carrier protein (R07766)
Octanoyl-[acp] + Glycine cleavage system H <=> [Glycine cleavage system H]-N6-octanoyl-L-lysine + Acyl-carrier protein (R12428)
ATP + Meromycolic acid + Acyl-carrier protein <=> AMP + Diphosphate + Meromycoloyl-[acp Pks13] (R13274)
Long-chain acyl-[acyl-carrier protein] + Malonyl-[acyl-carrier protein] <=> Long-chain 3-oxoacyl-[acyl-carrier protein] + CO2 + Acyl-carrier protein (R13258)
(L-Prolyl)adenylate + Peptidyl-carrier protein <=> AMP + L-Prolyl-[pcp] (R12057)
17-(4-Hydroxyphenyl)heptadecanoyl adenylate + Acyl-carrier protein <=> AMP + 17-(4-Hydroxyphenyl)heptadecanoyl-[acp] (R11923)
19-(4-Hydroxyphenyl)nonadecanoyl adenylate + Acyl-carrier protein <=> AMP + 19-(4-Hydroxyphenyl)nonadecanoyl-[acp] (R11925)
Lipoyl-[acp] + [Lipoyl-carrier protein]-L-lysine <=> Protein N6-(lipoyl)lysine + Acyl-carrier protein (R07769)
L-allo-Isoleucyl-[peptidyl-carrier protein] + Peptidyl-carrier protein <=> Peptidyl-carrier protein + L-allo-Isoleucyl-[peptidyl-carrier protein] (R11103)
Oleoyl-[acyl-carrier protein] + H2O <=> Acyl-carrier protein + (9Z)-Octadecenoic acid (R02814)
Ultra-long-chain di-unsaturated acyl-[acyl-carrier protein] + Malonyl-[acyl-carrier protein] <=> Ultra-long-chain di-unsaturated 3-oxo-fatty acyl-[acyl-carrier protein] + CO2 + Acyl-carrier protein (R13270)
Ultra-long-chain mono-unsaturated acyl-[acyl-carrier protein] + Malonyl-[acyl-carrier protein] <=> Ultra-long-chain mono-unsaturated 3-oxo-fatty acyl-[acyl-carrier protein] + CO2 + Acyl-carrier protein (R13266)
Octadecanoyl-[acyl-carrier protein] + H. pylori KDO2-lipid IVA <=> Stearoyl-KDO2-lipid IVA + Acyl-carrier protein (R12193)
Acyl-[acyl-carrier protein] + 2-Acyl-3-O-(beta-D-galactosyl)-sn-glycerol <=> Acyl-carrier protein + 1,2-Diacyl-3-beta-D-galactosyl-sn-glycerol (R04473)
L-2-Aminoadipate adenylate + Holo-Lys2 <=> alpha-Aminoadipoyl-S-acyl enzyme + AMP (R04863)
Acyl-[acyl-carrier protein] + S-Adenosyl-L-methionine <=> Acyl-carrier protein + 5'-Methylthioadenosine + N-Acyl-L-homoserine lactone (R08940)
Glutaryl-[acp] methyl ester + Malonyl-[acyl-carrier protein] <=> 3-Ketopimeloyl-[acp] methyl ester + CO2 + Acyl-carrier protein (R10119)
4-(gamma-L-Glutamylamino)-(2S)-2-hydroxybutanoyl-[acp] + Ribostamycin <=> Acyl-carrier protein + gamma-L-Glutamyl-butirosin B (R08909)
Dodecanoyl-[acyl-carrier protein] + KDO2-lipid IVA <=> Lauroyl-KDO2-lipid IV(A) + Acyl-carrier protein (R05146)
Acetyl-[citrate (pro-3S)-lyase] + H2O <=> Holo-[citrate (pro-3S)-lyase] + Acetate (R04450)
L-Proline + Peptidyl-carrier protein + ATP <=> L-Prolyl-[pcp] + AMP + Diphosphate (R06746)
Octadecanoyl-[acyl-carrier protein] + H2O <=> Acyl-carrier protein + Octadecanoic acid (R08163)
Octanoyl-[acp] + CoA <=> Octanoyl-CoA + Acyl-carrier protein (R12430)
9,14-Decaketide intermediate 1 <=> Tetracenomycin F2 + Acyl-carrier protein (R09355)
(3R)-3-Hydroxytetradecanoyl-[acyl-carrier protein] + UDP-N-acetyl-alpha-D-glucosamine <=> Acyl-carrier protein + UDP-3-O-(3-hydroxytetradecanoyl)-N-acetylglucosamine (R04567)
Octanoyl-[acp] + Lipoyl-carrier protein E2 <=> [Lipoyl-carrier protein E2]-N6-octanoyl-L-lysine + Acyl-carrier protein (R12427)
UDP-3-O-(3-hydroxytetradecanoyl)-D-glucosamine + (3R)-3-Hydroxytetradecanoyl-[acyl-carrier protein] <=> UDP-2,3-bis(3-hydroxytetradecanoyl)glucosamine + Acyl-carrier protein (R04550)
Tetradecanoyl-[acp] + Lauroyl-KDO2-lipid IV(A) <=> KDO2-lipid A + Acyl-carrier protein (R05075)
Hexadecenoyl-[acyl-carrier protein] + KDO2-lipid IVA <=> (9Z)-Hexadec-9-enoyl-KDO2-lipid IV(A) + Acyl-carrier protein (R10906)
(3R)-3-Hydroxyacyl-[acyl-carrier protein] + UDP-N-acetyl-alpha-D-glucosamine <=> Acyl-carrier protein + UDP-3-O-[(3R)-3-hydroxyacyl]-N-acetyl-alpha-D-glucosamine (R12920)
8 Malonyl-CoA + Acyl-carrier protein <=> 3,5,7,9,11,13,15-Heptaoxo-hexadecanoyl-[acp] + 8 CO2 + 8 CoA (R09258)
Malonamoyl-CoA + 8 Malonyl-CoA + Acyl-carrier protein <=> 18-Carbamoyl-3,5,7,9,11,13,15,17-octaoxooctadecanoyl-[acp] + 8 CO2 + 9 CoA (R06641)
Hexadecanoyl-[acp] + H2O <=> Acyl-carrier protein + Hexadecanoic acid (R01706)
ATP + Acetate + Acyl-carrier protein <=> AMP + Diphosphate + Acetyl-[acyl-carrier protein] (R09475)
Lyso-ornithine lipid + Acyl-[acyl-carrier protein] <=> Ornithine lipid + Acyl-carrier protein (R12086)
7 Malonyl-CoA + Hexanoyl-[acp] <=> 7 CoA + Norsolorinic acid anthrone + Acyl-carrier protein + 7 CO2 + 2 H2O (R10239)
Acyl-[acyl-carrier protein] + 2-Acyl-sn-glycero-3-phosphoethanolamine <=> Acyl-carrier protein + Phosphatidylethanolamine (R04864)
ATP + Medium-chain fatty acid + Acyl-carrier protein <=> AMP + Diphosphate + Medium-chain acyl-[acyl-carrier protein] (R12148)
Tetradecanoyl-[acp] + H2O <=> Acyl-carrier protein + Tetradecanoic acid (R08159)
4-Deoxy-4-thio-alpha-D-digitoxosyl-calicheamicin T0 + 5-Iodo-2,3-dimethoxyorsellinate-[acp] <=> Calicheamicin PsAg + Acyl-carrier protein (R11419)
ATP + Long-chain fatty acid + Acyl-carrier protein <=> AMP + Diphosphate + Long-chain acyl-[acyl-carrier protein] (R01406)
Malonyl-CoA + Acyl-carrier protein <=> CoA + Malonyl-[acyl-carrier protein] (R01626)
alpha-Aminoadipoyl-S-acyl enzyme + NADPH + H+ <=> L-2-Aminoadipate 6-semialdehyde + Holo-Lys2 + NADP+ (R04390)
Pyrrole-2-carbonyl-[pcp] + Peptidyl-carrier protein <=> Pyrrole-2-carbonyl-[pcp] + Peptidyl-carrier protein (R06748)
Dodecanoyl-[acyl-carrier protein] + Malonyl-[acyl-carrier protein] <=> 3-Oxotetradecanoyl-[acp] + CO2 + Acyl-carrier protein (R04726)
Acyl-[acyl-carrier protein] + 1-Acyl-sn-glycerol 3-phosphate <=> Acyl-carrier protein + Phosphatidate (R09381)
Very-long-chain acyl-[acyl-carrier protein] + Malonyl-[acyl-carrier protein] <=> Very-long-chain 3-oxoacyl-[acyl-carrier protein] + CO2 + Acyl-carrier protein (R13262)
9 Malonyl-CoA + 11 NADPH + 10 H+ + S-Adenosyl-L-methionine + Acyl-carrier protein <=> Dihydromonacolin L-[acyl-carrier protein] + 9 CoA + 9 CO2 + 11 NADP+ + S-Adenosyl-L-homocysteine + 6 H2O (R07251)
Acyl-[acyl-carrier protein] + sn-Glycerol 3-phosphate <=> 1-Acyl-sn-glycerol 3-phosphate + Acyl-carrier protein (R09380)
Long-chain acyl-[acyl-carrier protein] + H2O <=> Acyl-carrier protein + Long-chain fatty acid (R12329)
Medium-chain 3-oxoacyl-[acyl-carrier protein] + Glycerone phosphate <=> 2-Oxo-3-(phosphooxy)propyl 3-oxoalkanoate + Acyl-carrier protein (R12289)
Hexanoyl-[acp] + Malonyl-[acyl-carrier protein] <=> 3-Oxooctanoyl-[acp] + CO2 + Acyl-carrier protein (R04957)
Dihydromonacolin L-[acyl-carrier protein] + H2O <=> Acyl-carrier protein + Dihydromonacolin L acid (R11187)
Hexadecanoyl-[acp] + Malonyl-[acyl-carrier protein] <=> 3-Oxostearoyl-[acp] + Acyl-carrier protein + CO2 (R07762)
Acetyl-CoA + Acyl-carrier protein <=> CoA + Acetyl-[acyl-carrier protein] (R01624)
Hexadecanoyl-[acp] + CoA <=> Palmitoyl-CoA + Acyl-carrier protein (R10700)
Eicosanoyl-CoA + 4 Methylmalonyl-CoA + 8 NADPH + 8 H+ + Acyl-carrier protein <=> C32-Mycocerosyl-[acp] + 5 CoA + 4 CO2 + 8 NADP+ + 4 H2O (R11450)
ATP + L-allo-Isoleucine + Peptidyl-carrier protein <=> AMP + Diphosphate + L-allo-Isoleucyl-[peptidyl-carrier protein] (R11084)
Tetradecanoyl-[acp] + (9Z)-Hexadec-9-enoyl-KDO2-lipid IV(A) <=> Palmitoleoyl-myristoyl-KDO2-lipid A + Acyl-carrier protein (R12197)
Decanoyl-[acp] + H2O <=> Acyl-carrier protein + Decanoic acid (R08158)
Acyl-[acyl-carrier protein] + Orthophosphate <=> Acyl phosphate + Acyl-carrier protein (R12240)
Dodecanoyl-[acyl-carrier protein] + H2O <=> Acyl-carrier protein + Dodecanoic acid (R04014)
Tetradecanoyl-[acp] + Malonyl-[acyl-carrier protein] <=> 3-Oxohexadecanoyl-[acp] + CO2 + Acyl-carrier protein (R04968)
Decanoyl-[acp] + Malonyl-[acyl-carrier protein] <=> 3-Oxododecanoyl-[acp] + CO2 + Acyl-carrier protein (R04963)
Octanoyl-[acp] + Malonyl-[acyl-carrier protein] <=> 3-Oxodecanoyl-[acp] + CO2 + Acyl-carrier protein (R04960)
Butyryl-[acp] + Malonyl-[acyl-carrier protein] <=> 3-Oxohexanoyl-[acp] + CO2 + Acyl-carrier protein (R04952)
Butanoyl-CoA + 9 Malonyl-CoA + Acyl-carrier protein <=> 3,5,7,9,11,13,15,17,19-Nonaoxo-docosanoyl-[acp] + 9 CO2 + 9 CoA (R06645)
Butanoyl-CoA + 7 Malonyl-CoA + Acyl-carrier protein <=> 3,5,7,9,11,13,15-Heptaoxo-octadecanoyl-[acp] + 7 CO2 + 7 CoA (R06637)
Butyryl-[acp] + S-Adenosyl-L-methionine <=> Acyl-carrier protein + 5'-Methylthioadenosine + N-Butyryl-L-homoserine lactone (R08939)
Long-chain aldehyde + Acyl-carrier protein + NADP+ <=> Long-chain acyl-[acyl-carrier protein] + NADPH + H+ (R09485)
3-Hydroxyhexadeca-4,6,8,10,12,14-hexaenoyl-[acp] <=> 1,3,5,7,9,11,13-Pentadecaheptaene + CO2 + Acyl-carrier protein (R11436)
Hexadecenoyl-[acyl-carrier protein] + H2O <=> Acyl-carrier protein + (9Z)-Hexadecenoic acid (R08162)
Stearoyl-CoA + 3 Methylmalonyl-CoA + 6 NADPH + 6 H+ + Acyl-carrier protein <=> C27-Mycolipanoyl-[acp] + 4 CoA + 3 CO2 + 6 NADP+ + 3 H2O (R11451)
L-Ornithine + (3R)-3-Hydroxyacyl-[acyl-carrier protein] <=> Lyso-ornithine lipid + Acyl-carrier protein (R11801)
2 Malonyl-CoA + Acyl-carrier protein + 2 NADPH + 2 H+ + S-Adenosyl-L-methionine <=> (S)-2-Methylbutanoyl-[acp] + 2 CoA + 2 CO2 + 2 NADP+ + S-Adenosyl-L-homocysteine + H2O (R11445)
ATP + L-Glutamate + Acyl-carrier protein <=> ADP + Orthophosphate + gamma-L-Glutamyl-[acp] (R08905)
ATP + Acid + Acyl-carrier protein <=> AMP + Diphosphate + Acyl-[acyl-carrier protein] (R07325)
Acetyl-[acyl-carrier protein] + Malonyl-[acyl-carrier protein] <=> Acetoacetyl-[acp] + CO2 + Acyl-carrier protein (R04355)
ATP + (S)-beta-Tyrosine + Peptidyl-carrier protein <=> AMP + Diphosphate + (S)-beta-Tyrosyl-[pcp] (R11367)
ATP + (R)-2-Aza-beta-tyrosine + Peptidyl-carrier protein <=> AMP + Diphosphate + (R)-2-Aza-beta-tyrosyl-[pcp] (R11392)
ATP + 19-(4-Hydroxyphenyl)nonadecanoate + Acyl-carrier protein <=> AMP + Diphosphate + 19-(4-Hydroxyphenyl)nonadecanoyl-[acp] (R11924)
ATP + 17-(4-Hydroxyphenyl)heptadecanoate + Acyl-carrier protein <=> AMP + Diphosphate + 17-(4-Hydroxyphenyl)heptadecanoyl-[acp] (R11922)
ATP + Acetate + Holo-[citrate (pro-3S)-lyase] <=> AMP + Diphosphate + Acetyl-[citrate (pro-3S)-lyase] (R04449)
L-Tyrosine + Peptidyl-carrier protein + ATP <=> L-Tyrosyl-[pcp] + AMP + Diphosphate (R06751)
Malonyl-[acp] methyl ester + Malonyl-[acyl-carrier protein] <=> 3-Ketoglutaryl-[acp] methyl ester + CO2 + Acyl-carrier protein (R10115)
Long-chain aldehyde + Acyl-carrier protein + NAD+ <=> Long-chain acyl-[acyl-carrier protein] + NADH + H+ (R09484)
Pimeloyl-[acyl-carrier protein] + L-Alanine <=> 8-Amino-7-oxononanoate + Acyl-carrier protein + CO2 (R10124)
Tetradecanoyl-[acp] + Stearoyl-KDO2-lipid IVA <=> H. pylori KDO2-lipid A + Acyl-carrier protein (R12194)

## Pathways
Fatty acid biosynthesis (rn00061)
Fatty acid degradation (rn00071)
Mycolic acid biosynthesis (rn00074)
Neomycin, kanamycin and gentamicin biosynthesis (rn00524)
Lipopolysaccharide biosynthesis (rn00540)
Metabolic pathways (rn01100)
Biosynthesis of secondary metabolites (rn01110)
Fatty acid metabolism (rn01212)

## Orthologs
L-2-aminoadipate reductase [EC:1.2.1.95] (K00143)
glycerol-3-phosphate O-acyltransferase 1/2 [EC:2.3.1.15] (K00629)
glycerol-3-phosphate O-acyltransferase [EC:2.3.1.15] (K00630)
glycerol-3-phosphate O-acyltransferase [EC:2.3.1.15] (K00631)
[acyl-carrier-protein] S-malonyltransferase [EC:2.3.1.39] (K00645)
3-oxoacyl-[acyl-carrier-protein] synthase I [EC:2.3.1.41] (K00647)
8-amino-7-oxononanoate synthase [EC:2.3.1.47] (K00652)
1-acyl-sn-glycerol-3-phosphate acyltransferase [EC:2.3.1.51] (K00655)
fatty acid synthase, animal type [EC:2.3.1.85] (K00665)
fatty acid synthase subunit alpha, fungi type [EC:2.3.1.86] (K00667)
fatty acid synthase subunit beta, fungi type [EC:2.3.1.86] (K00668)
UDP-N-acetylglucosamine acyltransferase [EC:2.3.1.129] (K00677)
medium-chain acyl-[acyl-carrier-protein] hydrolase [EC:3.1.2.21] (K01071)
long-chain-fatty-acid--[acyl-carrier-protein] ligase [EC:6.2.1.20] (K01909)
[citrate (pro-3S)-lyase] ligase [EC:6.2.1.22] (K01910)
Kdo2-lipid IVA lauroyltransferase/acyltransferase [EC:2.3.1.241 2.3.1.-] (K02517)
UDP-3-O-[3-hydroxymyristoyl] glucosamine N-acyltransferase [EC:2.3.1.191] (K02536)
lauroyl-Kdo2-lipid IVA myristoyltransferase [EC:2.3.1.243] (K02560)
phosphate acyltransferase [EC:2.3.1.274] (K03621)
lipoyl(octanoyl) transferase [EC:2.3.1.181] (K03801)
minimal PKS ketosynthase (KS/KS alpha) [EC:2.3.1.- 2.3.1.260 2.3.1.235] (K05551)
minimal PKS chain-length factor (CLF/KS beta) [EC:2.3.1.- 2.3.1.260 2.3.1.235] (K05552)
minimal PKS acyl carrier protein (K05553)
acyl-[acyl-carrier-protein]-phospholipid O-acyltransferase / long-chain-fatty-acid--[acyl-carrier-protein] ligase [EC:2.3.1.40 6.2.1.20] (K05939)
3-oxoacyl-[acyl-carrier-protein] synthase II [EC:2.3.1.179] (K09458)
Kdo2-lipid IVA 3' secondary acyltransferase [EC:2.3.1.-] (K09778)
lipoyltransferase 1 (K10105)
elongation of very long chain fatty acids protein 6 [EC:2.3.1.199] (K10203)
fatty acid elongase 2 [EC:2.3.1.199] (K10245)
fatty acid elongase 3 [EC:2.3.1.199] (K10246)
fatty acyl-ACP thioesterase B [EC:3.1.2.14 3.1.2.21] (K10781)
fatty acyl-ACP thioesterase A [EC:3.1.2.14] (K10782)
fatty acid synthase, bacteria type [EC:2.3.1.-] (K11533)
meromycolic acid 3-oxoacyl-[acyl-carrier protein] synthase I [EC:2.3.1.293] (K11609)
mycocerosic acid synthase [EC:2.3.1.111] (K11628)
fatty acyl-AMP ligase FadD32 [EC:6.2.1.-] (K12428)
mycolipanoate synthase [EC:2.3.1.252] (K12432)
polyketide synthase 13 (K12437)
novobiocin biosynthesis protein NovH (K12701)
L-proline---[L-prolyl-carrier protein] ligase [EC:6.2.1.53] (K12719)
peptidyl carrier protein (K12720)
clorobiocin biosynthesis protein CloN2 (K12723)
KDO2-lipid IV(A) palmitoleoyltransferase [EC:2.3.1.242] (K12974)
acyl homoserine lactone synthase [EC:2.3.1.184] (K13060)
acyl homoserine lactone synthase [EC:2.3.1.184] (K13061)
acyl homoserine lactone synthase [EC:2.3.1.184] (K13062)
glycerol-3-phosphate O-acyltransferase 3/4 [EC:2.3.1.15] (K13506)
glycerol-3-phosphate O-acyltransferase / dihydroxyacetone phosphate acyltransferase [EC:2.3.1.15 2.3.1.42] (K13507)
glycerol-3-phosphate acyltransferase [EC:2.3.1.15 2.3.1.198] (K13508)
lysophosphatidate acyltransferase [EC:2.3.1.51] (K13509)
lysocardiolipin and lysophospholipid acyltransferase [EC:2.3.1.- 2.3.1.51] (K13513)
lysophospholipid acyltransferase 1/2 [EC:2.3.1.51 2.3.1.-] (K13517)
lysophospholipid acyltransferase [EC:2.3.1.51 2.3.1.23 2.3.1.-] (K13519)
lysophosphatidic acid acyltransferase / lysophosphatidylinositol acyltransferase [EC:2.3.1.51 2.3.1.-] (K13523)
[BtrI acyl-carrier protein]--L-glutamate ligase [EC:6.2.1.39] (K13559)
ribostamycin:4-(gamma-L-glutamylamino)-(S)-2-hydroxybutanoyl-[BtrI acyl-carrier protein] 4-(gamma-L-glutamylamino)-(S)-2-hydroxybutanoate transferase [EC:2.3.2.19] (K13563)
abhydrolase domain-containing protein 5 [EC:2.3.1.51] (K13699)
malonate decarboxylase epsilon subunit [EC:2.3.1.39] (K13935)
enediyne core biosynthesis thioesterase (K15315)
noranthrone synthase [EC:2.3.1.221] (K15316)
coronamic acid synthetase CmaA, adenylation and thiolation didomain protein [EC:6.2.1.46] (K15646)
coronamic acid synthetase CmaE, aminoacyltransferase [EC:2.3.2.28] (K15647)
clorobiocin biosynthesis protein CloN1 (K17626)
acyl homoserine lactone synthase [EC:2.3.1.184] (K20248)
acyl homoserine lactone synthase [EC:2.3.1.184] (K20249)
acyl homoserine lactone synthase [EC:2.3.1.184] (K20250)
lovastatin nonaketide synthase [EC:2.3.1.161] (K20981)
lovastatin enoyl reductase [EC:2.3.1.161] (K20982)
2-methylbutanoate polyketide synthase [EC:2.3.1.244] (K20984)
dihydromonacolin L-[lovastatin nonaketide synthase] thioesterase [EC:3.1.2.31] (K20985)
4-hydroxyphenylalkanoate adenylyltransferase [EC:6.2.1.51] (K21059)
medium-chain-fatty-acid---[acyl-carrier-protein] ligase [EC:6.2.1.47] (K21107)
(S)-beta-tyrosine adenylation enzyme [EC:6.2.1.-] (K21182)
(R)-2-aza-beta-tyrosine adenylation enzyme [EC:6.2.1.-] (K21228)
acyltransferase (K21261)
L-proline---[L-prolyl-carrier protein] ligase [EC:6.2.1.53] (K21780)
peptidyl carrier protein (K21781)
thioesterase (K21791)
L-ornithine Nalpha-acyltransferase [EC:2.3.2.30] (K22310)
acyl homoserine lactone synthase [EC:2.3.1.184] (K22954)
acyl homoserine lactone synthase [EC:2.3.1.184] (K22955)
acyl homoserine lactone synthase [EC:2.3.1.184] (K22956)
acyl homoserine lactone synthase [EC:2.3.1.184] (K22957)
acyl homoserine lactone synthase [EC:2.3.1.184] (K22968)
lipoyl(octanoyl) transferase [EC:2.3.1.181] (K23734)
lipoyl(octanoyl) transferase 2 [EC:2.3.1.181] (K23735)
lipoyl-AMP:Nepsilon-lysine lipoyltransferase / lipoyl(octanoyl) transferase [EC:2.3.1.181] (K23763)
meromycolic acid 3-oxoacyl-[acyl-carrier protein] synthase II [EC:2.3.1.294] (K27070)
